Regulon: FruR regulon
Organism: Aeromonas hydrophila subsp. hydrophila ATCC 7966
Source: RegPrecise 3
Regulator type: Transcription factor
Regulation mode: repressor
Size: 4 genes in 2 operons
Method: comparative genomics reconstruction; positions are relative to the first gene's start codon
Biological process: Fructose utilization
Effector: Fructose-1-phosphate; Fructose-1,6-diphosphate
Regulator family: LacI
Regulator locus tag: AHA_2349
Regulog: FruR - Psychromonadaceae/Aeromonadales

Regulated operons:
- fruB-fruK-fruA. Sites: GCTGAAACGATTCAGT at -193 (score 5.5); AGTGAAACGATTCAGC at -168 (score 4.8). Genes: fruB (AHA_2348): Fructose-specific phosphocarrier protein HPr (EC 2.7.1.69) / PTS system, fructose-specific IIA component (EC 2.7.1.69); fruK (AHA_2347): 1-phosphofructokinase (EC 2.7.1.56); fruA (AHA_2346): PTS system, fructose-specific IIB component (EC 2.7.1.69) / PTS system, fructose-specific IIC component (EC 2.7.1.69).
- fruR. Sites: GCTGAATCGTTTCACT at -156 (score 5.3); ACTGAATCGTTTCAGC at -131 (score 5.2). Genes: fruR (AHA_2349): Fructose operon transcriptional regulator FruR, LacI family.
